SP100 (SP100 nuclear body protein)
Homo sapiens, CollecTRI

Content: signed transcription factor to target gene interactions collected from curated and text-mined resources

Repressed targets (3):
- ETS1 (ETS proto-oncogene 1, transcription factor): TRRUST; PMID 15247905
- MMP1 (matrix metallopeptidase 1): ExTRI, GEREDB, NTNU curated; PMID 15247905, 15592518
- PLAU (plasminogen activator, urokinase): ExTRI, NTNU curated; PMID 15247905
